Curated chemical-gene interactions, Comparative Toxicogenomics Database
Organism: Xenopus laevis

The compound results in decreased expression of mRNA:
- THRB.L, TSHB.S (PMID 34126306)

The compound results in increased activity of protein:
- CAT (PMID 34126306)

Effects on cell and tissue processes:
- the compound affects behavior (PMID 34126306)
- the compound affects cholesterol metabolic process, in Body Regions (PMID 34126306)
- [the compound affects cholesterol metabolic process] which results in decreased abundance of Cholesterol, in Body Regions (PMID 34126306)
- the compound results in decreased feeding behavior (PMID 34126306)
- the compound results in increased lipid oxidation (PMID 34126306)
- [the compound results in increased lipid oxidation] which results in increased abundance of Malondialdehyde (PMID 34126306)
- the compound results in decreased locomotion involved in locomotory behavior (PMID 34126306)
- the compound affects neuromuscular process controlling balance (PMID 34126306)
- the compound affects neurotransmitter metabolic process (PMID 34126306)
- [the compound affects neurotransmitter metabolic process] which results in decreased abundance of gamma-Aminobutyric Acid (PMID 34126306)
- [the compound affects neurotransmitter metabolic process] which results in decreased abundance of Glycine (PMID 34126306)
- the compound results in increased superoxide dismutase activity (PMID 34126306)
- the compound affects swimming behavior (PMID 34126306)
- the compound affects thyroid hormone metabolic process (PMID 34126306)
- [the compound affects thyroid hormone metabolic process] which results in decreased abundance of Thyroxine (PMID 34126306)
- [the compound affects thyroid hormone metabolic process] which results in decreased abundance of Triiodothyronine (PMID 34126306)
- the compound affects triglyceride metabolic process, in Body Regions (PMID 34126306)
- [the compound affects triglyceride metabolic process] which results in decreased abundance of Triglycerides, in Body Regions (PMID 34126306)

Compound: 2-(4-(6-chloro-1,3-benzoxazol-2-yloxy)phenoxy)-2'-fluoro-N-methylpropionanilide (MeSH C522766)
